Organism: Verminephrobacter eiseniae (strain EF01-2)

Sub-pathway: CMP-3-deoxy-D-manno-octulosonate from 3-deoxy-D-manno-octulosonate and CTP
Step 1 of 1: 3-deoxy-manno-octulosonate cytidylyltransferase, gene kdsB (Veis_4894), UniProt A1WSH5, EC 2.7.7.38
  3-deoxy-alpha-D-manno-oct-2-ulosonate + CTP = CMP-3-deoxy-beta-D-manno-octulosonate + diphosphate [RHEA:23448]
  Location: Cytoplasm
  Evidence for the pathway: by sequence model

Pathway: CMP-3-deoxy-D-manno-octulosonate biosynthesis (nucleotide-sugar biosynthesis) in Verminephrobacter eiseniae (strain EF01-2).
